ModelSEED biochemistry: compounds

4-(4-hydroxyphenoxy)-3,5-diiodophenyl acetate (cpd26111): formula C14H9I2O4, charge -1, mass 496.0; SMILES O=C([O-])Cc1cc(I)c(Oc2ccc(O)cc2)c(I)c1; InChIKey KKJBNMLZBHFYAE-UHFFFAOYSA-M; synonyms 4-(4-hydroxyphenoxy)-3,5-diiodophenyl acetic acid; MetaCyc CPD0-1360
1,5-IAEDANS (cpd26112): formula C14H14IN2O4S, charge -1, mass 434.0; SMILES O=C(CI)NCCNc1cccc2c(S(=O)(=O)[O-])cccc12; InChIKey ZMERMCRYYFRELX-UHFFFAOYSA-M; synonyms 5-((2-iodoacetamido)ethyl)-1-aminonapthalene sulfate; MetaCyc CPD0-1363
3-pyridinecarboxaldehyde adenine dinucleotide (cpd26113): formula C21H26N6O14P2, charge -2, mass 648.0; SMILES Nc1ncnc2c1ncn2[C@@H]1O[C@H](COP(=O)([O-])OP(=O)([O-])OC[C@H]2O[C@@H](N3C=CCC(C=O)=C3)[C@H](O)[C@@H]2O)[C@@H](O)[C@H]1O; InChIKey NRKZYQNTPCVMPW-PLEFRAQWSA-L; MetaCyc CPD0-1364
alpha-(2,6-anhydro-3-deoxy-D-arabino-heptulopyranosid)onate 7-phosphate (cpd26115): formula C7H10O9P, charge -3, mass 272.0; SMILES O=C([O-])[C@@H]1C[C@@H](O)[C@H](O)[C@@H](COP(=O)([O-])[O-])O1; InChIKey ICIUJGMQSZZMJS-MOJAZDJTSA-K; MetaCyc CPD0-1370
alpha-(2,6-anhydro-3-deoxy-D-arabino-heptulopyranosid)onate 7-phosphonate (cpd26116): formula C7H14O8P, charge -1, mass 258.0; SMILES O=P([O-])(O)C[C@H]1O[C@H](C(O)O)C[C@@H](O)[C@@H]1O; InChIKey RFDYJBWISAWOLP-MOJAZDJTSA-M; MetaCyc CPD0-1372
beta-(2,6-anhydro-3-deoxy-D-arabino-heptulopyranosid)onate 7-phosphate (cpd26117): formula C7H10O9P, charge -3, mass 272.0; SMILES O=C([O-])[C@H]1C[C@@H](O)[C@H](O)[C@@H](COP(=O)([O-])[O-])O1; InChIKey ICIUJGMQSZZMJS-KAZBKCHUSA-K; MetaCyc CPD0-1373
DAHP-o-methyl glycoside (cpd26118): formula C8H12O10P, charge -3; SMILES CO[C@]1(C(=O)[O-])C[C@@H](O)[C@H](O)[C@@H](COP(=O)([O-])[O-])O1; InChIKey CCWGGDIDQPGNLT-MNCSTQPFSA-K; synonyms 2-O-methyl cyclic 3-deoxy-D-arabino-heptulosonate 7-phosphate; DAHP-2-O-methyl glycoside; MetaCyc CPD0-1374
S-adenosyl-1,8-diamino-3-thiooctane (cpd26119): formula C18H33N7O3S, charge 2, mass 425.0; SMILES Nc1ncnc2c1ncn2[C@@H]1O[C@H](CSC(CC[NH3+])CCCCC[NH3+])[C@@H](O)[C@H]1O; InChIKey YETXSQDQSWLLJR-JJPFLPBXSA-P; MetaCyc CPD0-1375
serinamide (cpd26120): formula C3H9N2O2, charge 1, mass 104.0; SMILES NC(=O)C([NH3+])CO; InChIKey MGOGKPMIZGEGOZ-UHFFFAOYSA-O; MetaCyc CPD0-1377
serine hydroxamate (cpd26121): formula C3H9N2O3, charge 1, mass 120.0; SMILES [NH3+]C(CO)C(=O)NO; InChIKey LELJBJGDDGUFRP-UHFFFAOYSA-O; MetaCyc CPD0-1378
serine methyl ester (cpd26122): formula C4H10NO3, charge 1, mass 119.0; SMILES COC(=O)C([NH3+])CO; InChIKey ANSUDRATXSJBLY-UHFFFAOYSA-O; MetaCyc CPD0-1379
N-(Phenylmethyl)glycine (cpd26123): formula C9H11NO2, charge 0, mass 165.0; SMILES O=C([O-])C[NH2+]Cc1ccccc1; InChIKey KGSVNOLLROCJQM-UHFFFAOYSA-N; synonyms N-benzylglycine; MetaCyc CPD0-1380
L-cysteine, S-carbamate (ester) (cpd26125): formula C4H8N2O3S, charge 0, mass 164.0; SMILES [NH3+][C@@H](CC(=O)NS)C(=O)[O-]; InChIKey XIQSDJATPSOWKM-REOHCLBHSA-N; synonyms 3-(sulfanylcarbamoyl)-L-alanine; S-carbamylcysteine; MetaCyc CPD0-1386
2-fluoro-2'-deoxycytidine-5'-triphosphate (cpd26126): formula C9H11FN3O13P3, charge -4, mass 485.0; SMILES Nc1ccn([C@@H]2O[C@H](COP(=O)([O-])OP(=O)([O-])OP(=O)([O-])[O-])[C@@H](O)[C@H]2F)c(=O)n1; InChIKey YKEIUAOIVAXJRI-XVFCMESISA-J; synonyms 2'-fluoro-2'-deoxycytidine-5'-triphosphate; 2'-fluoro-dCTP; 2-fluoro-dCTP; MetaCyc CPD0-1388
2'-chloro-2'-deoxycytidine-5'-triphosphate (cpd26127): formula C9H11ClN3O13P3, charge -4, mass 501.0; SMILES Nc1ccn([C@@H]2O[C@H](COP(=O)([O-])OP(=O)([O-])OP(=O)([O-])[O-])[C@@H](O)[C@H]2Cl)c(=O)n1; InChIKey ZKKUGXSIMCFICF-XVFCMESISA-J; synonyms 2'-chloro-dCTP; MetaCyc CPD0-1390
2'-azido-2'-deoxycytidine-5'-triphosphate (cpd26128): formula C9H11N6O13P3, charge -4, mass 508.0; SMILES [N-]=[N+]=N[C@@H]1[C@H](O)[C@@H](COP(=O)([O-])OP(=O)([O-])OP(=O)([O-])[O-])O[C@H]1n1ccc(N)nc1=O; InChIKey HWSNFUNJICGTGY-XVFCMESISA-J; synonyms 2'-azido-dCTP; MetaCyc CPD0-1391
2'-azido-2'-deoxyuridine-5'-diphosphate (cpd26129): formula C9H10N5O12P2, charge -3, mass 429.0; SMILES [N-]=[N+]=NOC1[C@H](n2ccc(=O)[nH]c2=O)O[C@H](COP(=O)([O-])OP(=O)([O-])[O-])[C@H]1O; InChIKey XGNQBLVRLRDTNR-WDGWZIQESA-K; MetaCyc CPD0-1393
2'-chloro-2'-deoxyuridine-5'-diphosphate (cpd26130): formula C9H10ClN2O11P2, charge -3, mass 422.0; SMILES O=c1ccn([C@@H]2O[C@H](COP(=O)([O-])OP(=O)([O-])[O-])[C@@H](O)C2Cl)c(=O)[nH]1; InChIKey WGHTVAKXVHPEEP-RNMRRNDGSA-K; MetaCyc CPD0-1394
5'-(dimethylsulfonio)-5'-deoxyadenosine (cpd26131): formula C12H18N5O3S, charge 1, mass 312.0; SMILES C[S+](C)C[C@H]1O[C@@H](n2cnc3c(N)ncnc32)[C@H](O)[C@@H]1O; InChIKey DVNIRPKXKMIDQU-WOUKDFQISA-N; MetaCyc CPD0-1396
EGBG (cpd26132): formula C6H16N8, charge 2, mass 198.0; SMILES CCC(C=N[NH+]=C(N)N)=N[NH+]=C(N)N; InChIKey DDNVYHHARMNUBE-UHFFFAOYSA-P; synonyms ethylglyoxalbis(guanylhydrazone); MetaCyc CPD0-1397
MGBG (cpd26133): formula C5H14N8, charge 2, mass 184.0; SMILES CC(C=N[NH+]=C(N)N)=N[NH+]=C(N)N; InChIKey MXWHMTNPTTVWDM-UHFFFAOYSA-P; synonyms methylglyoxalbis(guanylhydrazone); MetaCyc CPD0-1398
cyanoborohydride (cpd26134): formula CH3BN, charge -1, mass 40.0; SMILES [BH3-]C#N; InChIKey IUDSCMPRPHGDII-UHFFFAOYSA-N; MetaCyc CPD0-1399
5'-amino-5'-deoxyadenosine (cpd26135): formula C10H15N6O3, charge 1, mass 266.0; SMILES Nc1ncnc2c1ncn2[C@@H]1O[C@H](C[NH3+])[C@@H](O)[C@H]1O; InChIKey GVSGUDGNTHCZHI-KQYNXXCUSA-O; MetaCyc CPD0-1400
5'-(aminoiminomethyl)amino-5'-deoxyadenosine (cpd26136): formula C10H16N9O3, charge 1, mass 308.0; SMILES Nc1ncnc2c1ncn2[C@@H]1O[C@H](CN=[N+](N)N)[C@@H](O)[C@H]1O; InChIKey HFDJSLZFBJFTNG-KQYNXXCUSA-N; MetaCyc CPD0-1401
5'-[(3-aminopropyl)-amino]-5'-deoxyadenosine (cpd26137): formula C13H23N7O3, charge 2, mass 323.0; SMILES Nc1ncnc2c1ncn2[C@@H]1O[C@H](C[NH2+]CCC[NH3+])[C@@H](O)[C@H]1O; InChIKey MSHFOWYMHIZSJV-QYVSTXNMSA-P; MetaCyc CPD0-1402
5'-[(3-aminopropyl)methylamino]-5'-deoxyadenosine (cpd26138): formula C14H25N7O3, charge 2, mass 337.0; SMILES C[NH2+]CCC[NH2+]C[C@H]1O[C@@H](n2cnc3c(N)ncnc32)[C@H](O)[C@@H]1O; InChIKey FRPWQMPGADKOIA-IDTAVKCVSA-P; MetaCyc CPD0-1403
9-[6(RS)-8-diamino-5,6,7,8-tetradeoxy-beta-D-ribo-octofuranosyl]-9H-purin-6-amine (cpd26139): formula C13H23N7O3, charge 2, mass 323.0; SMILES Nc1ncnc2c1ncn2[C@@H]1O[C@H](CC([NH3+])CC[NH3+])[C@@H](O)[C@H]1O; InChIKey QVALTNMXXFDWHK-ZRURSIFKSA-P; MetaCyc CPD0-1404
9-[6(RS)-C-carboxamido-5,6,7-trideoxy-beta-D-ribo-octofuranosyl]-9H-purin-6-amine (cpd26140): formula C14H20N6O5, charge 0, mass 352.0; SMILES NC(=O)C(CCO)C[C@H]1O[C@@H](n2cnc3c(N)ncnc32)[C@H](O)[C@@H]1O; InChIKey HWPDSCXCCGYODM-JBJVTEQASA-N; MetaCyc CPD0-1405
9-[6(S),9-diamino-5,6,7,8,9-pentadeoxy-beta-D-ribo-nonafuranosyl]-9H-purin-6-amine (cpd26141): formula C14H25N7O3, charge 2, mass 337.0; SMILES Nc1ncnc2c1ncn2[C@@H]1O[C@H](CC([NH3+])CCC[NH3+])[C@@H](O)[C@H]1O; InChIKey IRPVYKULMDQOJU-HVMNINKTSA-P; MetaCyc CPD0-1406
isoniazid-NADP (cpd26142): formula C27H29N8O18P3, charge -4, mass 850.0; SMILES NC(=O)C1=CN([C@@H]2O[C@H](COP(=O)([O-])OP(=O)([O-])OC[C@H]3O[C@@H](n4cnc5c(N)ncnc54)[C@H](OP(=O)([O-])[O-])[C@@H]3O)[C@@H](O)[C@H]2O)C=CC1C(=O)c1ccncc1; InChIKey FPZCWRGJBUDVSB-HZLQZMKMSA-J; MetaCyc CPD0-1407
5-deoxypyridoxal (cpd26143): formula C8H9NO2, charge 0, mass 151.0; SMILES Cc1cnc(C)c(O)c1C=O; InChIKey SOYIPVHKLPDELX-UHFFFAOYSA-N; MetaCyc CPD0-1408
adenosine-5-triphosphate-3-diphosphate (cpd26144): formula C10H12N5O19P5, charge -6, mass 667.0; SMILES Nc1ncnc2c1ncn2[C@@H]1O[C@H](COP(=O)([O-])OP(=O)([O-])OP(=O)([O-])[O-])[C@@H](O)[C@H]1OP(=O)([O-])OP(=O)([O-])O; InChIKey BFGUPYYILAUGHN-KQYNXXCUSA-H; synonyms pppApp; MetaCyc CPD0-1410
guanosine 5'-monophosphate,3'-diphosphate (cpd26145): formula C10H12N5O14P3, charge -4, mass 523.0; SMILES Nc1nc2c(ncn2[C@@H]2O[C@H](COP(=O)([O-])[O-])[C@@H](OP(=O)([O-])OP(=O)([O-])O)[C@H]2O)c(=O)[nH]1; InChIKey NLQLQMLFCFBXQO-UUOKFMHZSA-J; synonyms pGpp; MetaCyc CPD0-1415
KDP (cpd26146): formula HKO4P, charge -1, mass 135.077; SMILES O=P([O-])([O-])O.[K+]; InChIKey GNSKLFRGEWLPPA-UHFFFAOYSA-L; synonyms KH2PO4; MKP; monobasic potassium phosphate; monopotassium phosphate; potassium dihydrogen phosphate; MetaCyc CPD0-1421
(trans-, trans-)dioleoyl phosphatidate (cpd26149): formula C39H71O8P, charge -2, mass 700.0; SMILES CCCCCCCCC/C=C/CCCCCCC(=O)OC[C@H](COP(=O)([O-])[O-])OC(=O)CCCCCC/C=C/CCCCCCCCC; InChIKey NKGVZHFDOQKUSP-YAHHAKGKSA-L; synonyms (E,E)-dioctadec-8-enoyl phosphatidate; (trans-, trans-)-dioctadec-8-enoyl phosphatidate; dioleoyl(E,E)-phosphatidic acid; MetaCyc CPD0-1424
2-[1-[(4-amino-2-methylpyrimidin-5-yl)methyl]-2-methylpyridin-1-ium-3-yl]ethyl phosphono hydrogen phosphate (cpd26151): formula C14H18N4O4P, charge -1, mass 338.0; SMILES Cc1ncc(C[n+]2cccc(CCOP(=O)([O-])[O-])c2C)c(N)n1; InChIKey NEWJDFMMVWTGEX-UHFFFAOYSA-M; synonyms pyrithiamine phosphate; MetaCyc CPD0-1426
phenylalaninol (cpd26152): formula C9H14NO, charge 1, mass 151.0; SMILES [NH3+][C@H](CO)Cc1ccccc1; InChIKey STVVMTBJNDTZBF-VIFPVBQESA-O; synonyms (2S)-2-amino-3-phenylpropan-1-ol; (S)-2-benzylethanolamine; (S)-beta-aminobenzenepropanol; (S)-phenylalaninol; L-phenylalaninol; MetaCyc CPD0-1428
2-phenylacetamidine (cpd26153): formula C8H11N2, charge 1, mass 134.0; SMILES NC(=[NH2+])Cc1ccccc1; InChIKey JTNCEQNHURODLX-UHFFFAOYSA-O; synonyms 2-phenylethanamidine; benzeneethanimidamide; MetaCyc CPD0-1430
1-benzylguanidine (cpd26154): formula C8H12N3, charge 1, mass 149.0; SMILES NC(=[NH2+])NCc1ccccc1; InChIKey ABSNGNUGFQIDDO-UHFFFAOYSA-O; synonyms N-benzylguanidine; benzylguanidine; MetaCyc CPD0-1431
N-benzylbenzamidine (cpd26155): formula C14H15N2, charge 1, mass 210.0; SMILES [NH2+]=C(NCc1ccccc1)c1ccccc1; InChIKey QZARWWZWTPDHPY-UHFFFAOYSA-O; MetaCyc CPD0-1432
phenyl-thiazolylurea-sulfonamides (cpd26156): formula C10H9N4O3S2, charge -1, mass 298.0; SMILES NC(=O)[N-]S(=O)(=O)N(c1ccccc1)c1nccs1; InChIKey DPOBGYSDRWVKOG-UHFFFAOYSA-M; MetaCyc CPD0-1433
UO2+ (cpd26157): formula O2U, charge 2; SMILES [O]=[U+2]=[O]; InChIKey WYICGPHECJFCBA-UHFFFAOYSA-N; MetaCyc CPD0-1437
PNPNP (cpd26158): formula H2N2O8P3, charge -5, mass 256.0; SMILES O=P([O-])([O-])NP(=O)([O-])NP(=O)([O-])[O-]; InChIKey JCALBVZBIRXHMQ-UHFFFAOYSA-I; synonyms diimidotriphosphate; MetaCyc CPD0-1438
cis-1-amino-1,3-dicarboxycyclohexane (cpd26159): formula C8H12NO4, charge -1, mass 187.0; SMILES [NH3+]C1(C(=O)[O-])CCCC(C(=O)[O-])C1; InChIKey FOJYRYZUTAPBAJ-UHFFFAOYSA-M; synonyms cis-cycloglutamate; MetaCyc CPD0-1440
N-alpha-acetyl lysine methyl ester (cpd26160): formula C9H19N2O3, charge 1, mass 202.0; SMILES COC(=O)[C@H](CCCC[NH3+])NC(C)=O; InChIKey HHOLXTXLQMKUGJ-QMMMGPOBSA-O; synonyms N(alpha)-acetyl-L-lysine methyl ester; N-alpha-acetyl-lysine methyl ester; methyl N-acetyl-6-ammonio-L-norleucinate; methyl N-acetyl-6-azaniumyl-L-norleucinate; methyl N-acetyl-L-lysinate(1+); MetaCyc CPD0-1442; ChEBI 64854; reaction: H2O + GMP-N-epsilon-(N-alpha-acetyl lysine methyl ester) 5'-phosphoramidate => GMP + N-alpha-acetyl lysine methyl ester (rxn26070)
3-(phosphonoacetylamido)-L-alanine (cpd26162): formula C5H10N2O6P, charge -1, mass 226.0; SMILES [NH3+][C@@H](CNC(=O)CP(=O)([O-])O)C(=O)[O-]; InChIKey APNRRABVQKGHJL-VKHMYHEASA-M; MetaCyc CPD0-1454
ethyleneglycol-P (cpd26163): formula C2H5O5P, charge -2, mass 142.0; SMILES O=P([O-])([O-])OCCO; InChIKey PCIBVZXUNDZWRL-UHFFFAOYSA-L; synonyms ethyleneglycol phosphate; MetaCyc CPD0-1457
1,3-propanediol-P (cpd26164): formula C3H7O5P, charge -2, mass 156.0; SMILES O=P([O-])([O-])OCCCO; InChIKey HYCSHFLKPSMPGO-UHFFFAOYSA-L; MetaCyc CPD0-1458
5'-[p-(fluorosulphonyl)benzoyl]adenosine (cpd26165): formula C17H16FN5O7S, charge 0, mass 453.0; SMILES Nc1ncnc2c1ncn2[C@@H]1O[C@H](COC(=O)c2ccc(S(=O)(=O)F)cc2)[C@@H](O)[C@H]1O; InChIKey AQZGKOBMIMVGMG-XNIJJKJLSA-N; MetaCyc CPD0-1461
Persulfate (cpd26166): synonyms a persulfate; MetaCyc CPD0-1463
decoyenine (cpd26167): MetaCyc CPD0-1466
dXMP (cpd26168): formula C10H11N4O8P, charge -2, mass 348.0; SMILES O=c1[nH]c(=O)c2ncn(C3CC(O)C(COP(=O)([O-])[O-])O3)c2[nH]1; InChIKey RTWWRSBEQVIVBY-UHFFFAOYSA-L; MetaCyc CPD0-1468